PARPBP
Organism: Homo sapiens
Identifier: Q9NWS1
Protein name: PCNA-interacting partner

Regulation collected from pathway and interaction resources:
1. FOXP3 (Forkhead box protein P3) regulates transcription of PARPBP [HTRIdb; PMID 20554955]

Intercellular roles and location: intracellular